Data on one enzyme class from the literature (BRENDA)
Reaction: L-2-amino-3-oxobutanoate = aminoacetone + CO2

Fujisawa, H.; Nagata, S.; Misono, H. Characterization of short-chain dehydrogenase/reductase homologues of Escherichia coli (YdfG) and Saccharomyces cerevisiae (YMR226C) (2003), Biochim. Biophys. Acta, 1645, 89-94.
Organisms: Escherichia coli, Saccharomyces cerevisiae, Saccharomyces cerevisiae ATCC 204508
Substrates and products: D-3-hydroxyisobutyrate + NADP+ -> ? (the Vmax/KM value is 1% compared to L-allo-threonine) [Saccharomyces cerevisiae, Saccharomyces cerevisiae ATCC 204508]; D-3-hydroxyisobutyrate + NADP+ -> ? (the Vmax/KM value is 31% compared to L-allo-threonine) [Escherichia coli]; D-glycerate + NADP+ -> ? (the Vmax/KM value is 20% compared to L-allo-threonine) [Escherichia coli]; D-serine + NADP+ -> ? (the Vmax/KM value is 15% compared to L-allo-threonine) [Escherichia coli]; D-serine + NADP+ -> ? (the Vmax/KM value is less than 1% compared to L-allo-threonine) [Saccharomyces cerevisiae, Saccharomyces cerevisiae ATCC 204508]; D-threonine + NADP+ -> ? (the Vmax/KM value is 55% compared to L-allo-threonine) [Escherichia coli, Saccharomyces cerevisiae, Saccharomyces cerevisiae ATCC 204508]; L-3-hydroxybutyrate + NADP+ -> ? (the Vmax/KM value is less than 1% compared to L-allo-threonine) [Saccharomyces cerevisiae, Saccharomyces cerevisiae ATCC 204508]; L-3-hydroxyisobutyrate + NADP+ -> ? (the Vmax/KM value is 3.8% compared to L-allo-threonine) [Saccharomyces cerevisiae, Saccharomyces cerevisiae ATCC 204508]; L-3-hydroxyisobutyrate + NADP+ -> ? (the Vmax/KM value is 34% compared to L-allo-threonine) [Escherichia coli]; L-allo-threonine + NADP+ -> aminoacetone + CO2 + NADPH + H+ (highest Vmax/Km value of all substrates tested. The hydroxyl group of L-allo-threonine is oxidized by the enzymes to yield L-2-amino-3-ketobutyrate, which is spontaneously decarboxylated into aminoacetone) [Escherichia coli]; L-allo-threonine + NADP+ -> aminoacetone + CO2 + NADPH + H+ (highest Vmax/Km value of all substrates tested. The hydroxyl group of L-allo-threonine is oxidized by the enzymes to yield L-2-amino-3-oxobutyrate, which is spontaneously decarboxylated into aminoacetone) [Saccharomyces cerevisiae]; L-glycerate + NADP+ -> ? (the Vmax/KM value is 18% compared to L-allo-threonine) [Escherichia coli]; L-serine + NADP+ -> ? (the Vmax/KM value is 53% compared to L-allo-threonine) [Escherichia coli]; L-serine + NADP+ -> ? (the Vmax/KM value is less than 1% compared to L-allo-threonine) [Saccharomyces cerevisiae]
Cofactors: NADP+ (no activity with NAD+) [Escherichia coli, Saccharomyces cerevisiae]
KM: 0.54 mM for NADP+ (pH 9.0, 30°C) [Escherichia coli]; 3 mM for L-allo-threonine (pH 9.0, 30°C) [Saccharomyces cerevisiae]; 7 mM for D-threonine (pH 9.0, 30°C) [Saccharomyces cerevisiae]; 29 mM for L-allo-threonine (pH 9.0, 30°C) [Escherichia coli]; 33 mM for L-Glycerate (pH 9.0, 30°C) [Escherichia coli]; 36 mM for L-3-hydroxyisobutyrate (pH 9.0, 30°C) [Saccharomyces cerevisiae]; 40 mM for L-serine (pH 9.0, 30°C) [Escherichia coli]; 50 mM for D-glycerate (pH 9.0, 30°C) [Escherichia coli]; 57 mM for D-3-hydroxyisobutyrate (pH 9.0, 30°C) [Saccharomyces cerevisiae]; 60 mM for D-threonine (pH 9.0, 30°C) [Escherichia coli]; 60 mM for L-3-hydroxyisobutyrate (pH 9.0, 30°C) [Escherichia coli]; 61 mM for D-3-hydroxyisobutyrate (pH 9.0, 30°C) [Escherichia coli]; 69 mM for D-serine (pH 9.0, 30°C) [Escherichia coli]; 71 mM for D-serine (pH 9.0, 30°C) [Saccharomyces cerevisiae]; 95 mM for L-serine (pH 9.0, 30°C) [Saccharomyces cerevisiae]; 95 mM for L-3-hydroxybutyrate (pH 9.0, 30°C) [Saccharomyces cerevisiae]
kcat: 1.17 s-1 for L-Glycerate (pH 9.0, 30°C) [Escherichia coli]; 2.01 s-1 for D-glycerate (pH 9.0, 30°C) [Escherichia coli]; 3.5 s-1 for D-serine (pH 9.0, 30°C) [Escherichia coli]; 3.78 s-1 for D-3-hydroxyisobutyrate (pH 9.0, 30°C) [Escherichia coli]; 4.03 s-1 for L-3-hydroxyisobutyrate (pH 9.0, 30°C) [Escherichia coli]; 4.2 s-1 for L-serine (pH 9.0, 30°C) [Escherichia coli]; 5.76 s-1 for L-allo-threonine (pH 9.0, 30°C) [Escherichia coli]; 6.55 s-1 for D-threonine (pH 9.0, 30°C) [Escherichia coli]; 7.84 s-1 for D-serine (pH 9.0, 30°C) [Saccharomyces cerevisiae]; 8.61 s-1 for D-3-hydroxyisobutyrate (pH 9.0, 30°C) [Saccharomyces cerevisiae]; 9.38 s-1 for L-3-hydroxybutyrate (pH 9.0, 30°C) [Saccharomyces cerevisiae]; 11 s-1 for L-serine (pH 9.0, 30°C) [Saccharomyces cerevisiae]; 20.1 s-1 for L-3-hydroxyisobutyrate (pH 9.0, 30°C) [Saccharomyces cerevisiae]; 43.8 s-1 for L-allo-threonine (pH 9.0, 30°C) [Saccharomyces cerevisiae]; 52.8 s-1 for D-threonine (pH 9.0, 30°C) [Saccharomyces cerevisiae]
kcat/KM: 0.036 mM-1 s-1 for L-Glycerate (pH 9.0, 30°C) [Escherichia coli]; 0.04 mM-1 s-1 for D-glycerate (pH 9.0, 30°C) [Escherichia coli]; 0.05 mM-1 s-1 for D-serine (pH 9.0, 30°C) [Escherichia coli]; 0.062 mM-1 s-1 for D-3-hydroxyisobutyrate (pH 9.0, 30°C) [Escherichia coli]; 0.067 mM-1 s-1 for L-3-hydroxyisobutyrate (pH 9.0, 30°C) [Escherichia coli]; 0.099 mM-1 s-1 for L-3-hydroxybutyrate (pH 9.0, 30°C) [Saccharomyces cerevisiae]; 0.105 mM-1 s-1 for L-serine (pH 9.0, 30°C) [Escherichia coli]; 0.109 mM-1 s-1 for D-threonine (pH 9.0, 30°C) [Escherichia coli]; 0.11 mM-1 s-1 for D-serine (pH 9.0, 30°C) [Saccharomyces cerevisiae]; 0.116 mM-1 s-1 for L-serine (pH 9.0, 30°C) [Saccharomyces cerevisiae]; 0.151 mM-1 s-1 for D-3-hydroxyisobutyrate (pH 9.0, 30°C) [Saccharomyces cerevisiae]; 0.199 mM-1 s-1 for L-allo-threonine (pH 9.0, 30°C) [Escherichia coli]; 0.558 mM-1 s-1 for L-3-hydroxyisobutyrate (pH 9.0, 30°C) [Saccharomyces cerevisiae]; 7.5 mM-1 s-1 for D-threonine (pH 9.0, 30°C) [Saccharomyces cerevisiae]; 14.6 mM-1 s-1 for L-allo-threonine (pH 9.0, 30°C) [Saccharomyces cerevisiae]
Specific activity: 2.4 µmol/min/mg (pH 9.0, 30°C) [Escherichia coli]; 6 µmol/min/mg (pH 9.0, 30°C) [Saccharomyces cerevisiae]
pH optimum: 8.5 (oxidation of L-serine) [Escherichia coli, Saccharomyces cerevisiae]
Temperature optimum: 30 °C (assay at) [Escherichia coli, Saccharomyces cerevisiae]
pH stability: 6.5-10 (most stable over the pH-range 6.5 to 10.0) [Escherichia coli]; 7.5-10.5 (most stable over the pH-range 6.5 to 10.0) [Saccharomyces cerevisiae]
Thermal stability: 40 °C (when heated for 10 min in 0.1 M potassium phosphate buffer (pH 7.4) containing 0.01% 2-mercaptoethanol and 10% glycerol, the enzyme is stable at up to 40°C) [Saccharomyces cerevisiae]; 55 °C (when heated for 10 min in 0.1 M potassium phosphate buffer (pH 7.4) containing 0.01% 2-mercaptoethanol and 10% glycerol, the enzyme is stable at up to 55°C) [Escherichia coli]
Cloning: expression in Escherichia coli JM109 [Escherichia coli, Saccharomyces cerevisiae]

Enzyme: EC 1.1.1.381: 3-hydroxy acid dehydrogenase.
Class: Oxidoreductases > Acting on the CH-OH group of donors > With NAD+ or NADP+ as acceptor
Synonyms: ydfG, YMR226c
KEGG pathways: Glycine, serine and threonine metabolism
MetaCyc pathways: L-threonine degradation III (to methylglyoxal); aminopropanol phosphate biosynthesis II
Fujisawa 2003, Protein: ydfG (P39831) [Escherichia coli]; YMR226C (Q05016) [Saccharomyces cerevisiae, Saccharomyces cerevisiae ATCC 204508]
Fujisawa 2003, Names used: ydfG [Escherichia coli]; YMR226c [Saccharomyces cerevisiae]